Reaction: UDP + H(+) + core 4 = UDP-N-acetyl-alpha-D-glucosamine + core 3
Mass and charge balanced.

The same reaction in each source database:
- MetaCyc: UDP-N-acetyl-alpha-D-glucosamine + core 3 => core 4 + H+ + UDP

Names: acetylgalactosaminyl-O-glycosyl-glycoprotein beta-1,6-N-acetylglucosaminyltransferase
EC numbers: 2.4.1.148 (acetylgalactosaminyl-O-glycosyl-glycoprotein beta-1,6-N-acetylglucosaminyltransferase)
Source identifiers: MetaCyc 2.4.1.148-RXN
MetaNetX MNXR151425
